EC 3.4.24.17: stromelysin 1 (BRENDA) (part 2 of 4)
Reaction: preferential cleavage where P1', P2' and P3' are hydrophobic residues

Esser, C.K.; Bugianesi, R.L.; Caldwell, C.G.; Chapman, K.T.; Durette, P.L.; Girotra, N.N.; Kopka, I.E.; Lanza, T.J.; Levorse, D.A.; MacCoss, M.; Owens, K.A.; Ponpipom, M.M.; Simeone, J.P.; Harrison, R.K.; Niedzwiecki, L.; Becker, J.W.; Marcy, A.I.; Axel, M.G.; Christen, A.J.; McDonnell, J.; Moore, V.L.; Olszewski, J.M.; Saphos, C.; Visco, D.M.; Hagmann, W.K.; et al. Inhibition of stromelysin-1 (MMP-3) by P1'-biphenylylethyl carboxyalkyl dipeptides (1997), J. Med. Chem., 40, 1026-1040.
Organisms: Mus musculus, Mus musculus C57Bl6/J, Rattus norvegicus
Ki: 0.000052 mM for 2-Butyl-4-[(2,2-dimethyl-1-methylcarbamoyl-propylamino)-hydroxy-methyl]-6-(4'-methanesulfinyl-biphenyl-4-yl)-hexanoic acid (pH 6.5, 25°C) [Mus musculus]; 0.000074 mM for 6-(4-Benzyloxy-phenyl)-2-butyl-4-(2,2-dimethyl-1-methylcarbamoyl-propylcarbamoyl)-hexanoic acid (pH 6.5, 25°C) [Mus musculus]; 0.000095 mM for 2-Butyl-6-(4-cycloheptyl-phenyl)-4-(2,2-dimethyl-1-methylcarbamoyl-propylcarbamoyl)-hexanoic acid (pH 6.5, 25°C) [Mus musculus]; 0.00012 mM for 2-Butyl-4-(2,2-dimethyl-1-methylcarbamoyl-propylcarbamoyl)-6-(4-naphthalen-2-yl-phenyl)-hexanoic acid (pH 6.5, 25°C) [Mus musculus]; 0.00014 mM for 2-Butyl-4-(2,2-dimethyl-1-methylcarbamoyl-propylcarbamoyl)-6-(4-propyl-phenyl)-hexanoic acid (pH 6.5, 25°C) [Mus musculus]; 0.0002 mM for 2-Butyl-4-(2,2-dimethyl-1-methylcarbamoyl-propylcarbamoyl)-6-(4-phenoxy-cyclohexa-1,5-dienyl)-hexanoic acid (pH 6.5, 25°C) [Mus musculus]; 0.00031 mM for L-696,418 (pH 6.5, 25°C) [Mus musculus]; 0.00035 mM for 2-Butyl-4-[(2,2-dimethyl-1-methylcarbamoyl-propylamino)-hydroxy-methyl]-6-[4'-(1H-tetrazol-5-yl)-biphenyl-4-yl]-hexanoic acid (pH 6.5, 25°C) [Mus musculus]; 0.00049 mM for 2-Butyl-4-(2,2-dimethyl-1-methylcarbamoyl-propylcarbamoyl)-6-(4-phenethyl-phenyl)-hexanoic acid (pH 6.5, 25°C) [Mus musculus]; 0.00065 mM for 2-Butyl-4-(2,2-dimethyl-1-methylcarbamoyl-propylcarbamoyl)-6-(4-styryl-phenyl)-hexanoic acid (pH 6.5, 25°C) [Mus musculus]; 0.00069 mM for 4'-[5-Carboxy-3-[(2,2-dimethyl-1-methylcarbamoyl-propylamino)-hydroxy-methyl]-nonyl]-biphenyl-4-carboxylic acid (pH 6.5, 25°C) [Mus musculus]; 0.0011 mM for 2-Butyl-4-(2,2-dimethyl-1-methylcarbamoyl-propylcarbamoyl)-6-(3'-trifluoromethyl-biphenyl-4-yl)-hexanoic acid (pH 6.5, 25°C) [Mus musculus]; 0.0012 mM for 2-Butyl-4-[(2,2-dimethyl-1-methylcarbamoyl-propylamino)-hydroxy-methyl]-6-(2',6'-dimethyl-biphenyl-4-yl)-hexanoic acid (pH 6.5, 25°C) [Mus musculus]; 0.0014 mM for 6-(4-Benzyl-phenyl)-2-butyl-4-(2,2-dimethyl-1-phenylcarbamoyl-propylcarbamoyl)-hexanoic acid (pH 6.5, 25°C) [Mus musculus]; 0.0014 mM for 2-Butyl-4-(2,2-dimethyl-1-methylcarbamoyl-propylcarbamoyl)-6-[4-(tetrahydro-furan-2-yl)-phenyl]-hexanoic acid (pH 6.5, 25°C) [Mus musculus]; 0.0015 mM for 2-Butyl-6-(3',5'-dichloro-biphenyl-4-yl)-4-(2,2-dimethyl-1-methylcarbamoyl-propylcarbamoyl)-hexanoic acid (pH 6.5, 25°C) [Mus musculus]; 0.0015 mM for 6-Biphenyl-4-yl-2-butyl-4-(2,2-dimethyl-1-methylcarbamoyl-propylcarbamoyl)-hexanoic acid (pH 6.5, 25°C) [Mus musculus]; 0.002 mM for 2-Butyl-4-(2,2-dimethyl-1-methylcarbamoyl-propylcarbamoyl)-6-(4-naphthalen-1-yl-phenyl)-hexanoic acid (pH 6.5, 25°C) [Mus musculus]; 0.0038 mM for 2-Butyl-4-(2,2-dimethyl-1-methylcarbamoyl-propylcarbamoyl)-6-phenyl-hexanoic acid (pH 6.5, 25°C) [Mus musculus]; 0.0094 mM for 2-Butyl-4-[(2,2-dimethyl-1-methylcarbamoyl-propylamino)-hydroxy-methyl]-6-(2'-sulfamoyl-biphenyl-4-yl)-hexanoic acid (pH 6.5, 25°C) [Mus musculus]
Crystal structure: catalytic domain of MMP-3 in complex with a P1-biphenyl inhibitor [Mus musculus]
Names used: MMP-3 [Mus musculus, Rattus norvegicus]; stromelysin-1 [Mus musculus, Rattus norvegicus]

Ambrose Amin, E.; Welsh, W.J. Three-dimensional quantitative structure-activity relationship (3D-QSAR) models for a novel class of piperazine-based stromelysin-1 (MMP-3) inhibitors: applying a "divide and conquer" strategy (2001), J. Med. Chem., 44, 3849-3855.
Organisms: Homo sapiens
Protein: human
Inhibitors (-): amide substituted piperazine-based MMP inhibitor; N-alkyl-and heterocycle-substitited piperazine-based MMP inhibitor; sulfonamide-and carbamide substituted piperazine-based MMP inhibitor; urea substituted piperazine-based MMP inhibitor
Application: medicine (MMP proteolysis contributes to tissue degeneration and inflammation in osteo and rheumatoid arthritis and may also play a role in the spread of such diseases, abnormally high concentrations of MMPs have been identified in human tissue surrounding invasive carcinomas, indicating a local imbalance in the MMP-TIMP equilibrium which directly enables tumor metastasis through EMP degradation and blood vessel formation)
Names used: MMP-3; stromelysin-1

Zhang, X.; Gonnella, N.C.; Koehn, J.; Pathak, N.; Ganu, V.; Melton, R.; Parker, D.; Hu, S.I.; Nam, K.Y. Solution structure of the catalytic domain of human collagenase-3 (MMP-13) complexed to a potent non-peptidic sulfonamide inhibitor: binding comparison with stromelysin-1 and collagenase-1 (2000), J. Mol. Biol., 301, 513-524.
Organisms: Homo sapiens
Protein: MMP13 (P45452) (human)
Substrates and products: NFF2 + H2O -> ? (quenched fluorescence substrate)
Inhibitors (-): CGS 27023
Application: medicine (overexpression of MMps is associated with a variety of diseases ranging from periodontal disease and arthritis to tumor invasion and metastasis)
Names used: MMP-3; stromelysin-1

Gomis-Rueth, F.X.; Maskos, K.; Betz, M.; Bergner, A.; Huber, R.; Suzuki, K.; Yoshida, N.; Nagase, H.; Brew, K.; Bourenkov, G.P.; Bartunik, H.; Bode, W. Mechanism of inhibition of the human matrix metalloproteinase stromelysin-1 by TIMP-1 (1997), Nature, 389, 77-81.
Organisms: Homo sapiens
Protein: human
Natural substrates and products: required for the degradation of extracellular matrix components during normal embryo development, morphogenesis and tissue remodelling
Metals and ions: Zn2+ (zinc endopeptidase)
Inhibitors (-): TIMP-1
Crystal structure: selenomethionine-substituted C-terminally truncated proMMP-3(DELTAC), sitting drop vapour-diffusion technique, crystals belong to tetragonal space group P4(3), cell axes a = b = 80.62 A, c = 157.62 A
Cloning: selenomethionine-substituted C-terminally truncated proMMP-3(DELTAC) expressed in Escherichia coli B834(DE3)
Purification: recombinant enzyme
Application: medicine (proteolytic activity of the enzyme is precisely regulated by endogenous tissue inhibitors, disruption of this balance results in diseases such as arthritis, atherosclerosis, tumour growth and metastasis)
Names used: MMP-3; stromelysin-1

del Mar Barbacid, M.; Fernandez-Resa, P.; Buesa, J.M.; Marquez, G.; Aracil, M.; Quesada, A.R.; Mira, E. Expression and purification of human stromelysin 1 and 3 from baculovirus-infected insect cells (1998), Protein Expr. Purif., 13, 243-250.
Organisms: Homo sapiens
Protein: human
Substrates and products: alpha1-antitrypsin + H2O -> ?; casein + H2O -> ?; Fibronectin + H2O -> ?; Laminin + H2O -> ? (cleavage activity is barely detected as a much lower activity as reported); tyoe I collagen is no substrate
Inhibitors (-): TIMP-2 (physiolocic inhibitor of matrix metalloproteinases)
Cloning: gene encoding ST1 expressed in lepidopteran Sf9 cells infected with recombinant baculovirus
Names used: ST1; stromelysin-1

Van Themsche, C.; Potworowski, E.F.; St-Pierre, Y. Stromelysin-1 (MMP-3) is inducible in T lymphoma cells and accelerates the growth of lymphoid tumors in vivo (2004), Biochem. Biophys. Res. Commun., 315, 884-891.
Organisms: Mus musculus
Source tissue: lymphoma cell (enzyme expression in transiently induced during specific intercellular contact with endothelial cells. Enzyme expression is tightly regulated upon lymphoma cell/stromal cell interaction)
Variants: enzyme overexpression im lymphoma transfectants significantly improves their ability to migrate through the matrix. Animals injected with lymphoma cells expressing enzyme constitutively develop thymic lymphoma more rapidly than those injected with control cells. Local expression of enzyme promotes lymphoma progression
Application: medicine (enzyme overexpression im lymphoma transfectants significantly improves their ability to migrate through the matrix. Animals injected with lymphoma cells expressing enzyme constitutively develop thymic lymphoma more rapidly than those injected with control cells. Local expression of enzyme promotes lymphoma progression)

Kohno, T.; Hochigai, H.; Yamashita, E.; Tsukihara, T.; Kanaoka, M. Crystal structures of the catalytic domain of human stromelysin-1 (MMP-3) and collagenase-3 (MMP-13) with a hydroxamic acid inhibitor SM-25453 (2006), Biochem. Biophys. Res. Commun., 344, 315-322.
Organisms: Homo sapiens
Metals and ions: Zn2+ (catalytic zinc atom is coordinated by H201, H205, H211)
Inhibitors (-): SM-25453
Crystal structure: in complex with inhibitor SM-25453, comparison with structure of EC 3.4.24.B4 with inhibitor

Huet, E.; Cauchard, J.; Berton, A.; Robinet, A.; Decarme, M.; Hornebeck, W.; Bellon, G. Inhibition of plasmin-mediated prostromelysin-1 activation by interaction of long chain unsaturated fatty acids with kringle 5. [Erratum to document cited in CA140:297422] (2004), Biochem. Pharmacol., 67, 1011.
Organisms: Homo sapiens
Post-translational modification: proteolytic modification (proenzyme is proteolytically activated by plasmin. C18 unsaturated fatty acids are inhibitory, with elaidic acid totally abolishing the activation. Inhibitory effect result from binding of unsaturated fatty acids to kringle 5)
Application: medicine (development of natural pharmacological inhibitors of enzyme: Proenzyme is proteolytically activated by plasmin. C18 unsaturated fatty acids are inhibitory, with elaidic acid totally abolishing the activation. Inhibitory effect result from binding of unsaturated fatty acids to kringle 5)

McCawley, L.J.; Crawford, H.C.; King, L.E.; Mudgett, J.; Matrisian, L.M. A protective role for matrix metalloproteinase-3 in squamous cell carcinoma (2004), Cancer Res., 64, 6965-6972.
Organisms: Mus musculus
Protein: wild-type and enzyme-null mutant animal
Natural substrates and products: enzyme is expressed as a protective response and plays an important role in host defense during squamous cell carcinoma tumorigenesis
Application: medicine (wild-type and enzyme null mutant animals, chemical carcinogenesis by 1-methyl-3-nitro-1-nitroso-guanidine or by 7,12-dimethylbenz[a]anthracene and 12-O-tetradecanoylphorbol-13-acetate. No difference in tumor onset or incidence between wild-type and enzyme null mutant animal, but tumors originating on mutant mice have enhanced initial tumor growth coupled with with an elevated proliferative index and reduced vasculature density)

Chen, D.Y.; Lan, J.L.; Lin, F.J.; Hsieh, T.Y. Elevated levels of soluble Fas (APO-1, CD95), soluble Fas ligand, and matrix metalloproteinase-3 in sera from patients with active untreated adult onset Stills disease (2007), Clin. Rheumatol., 26, 393-400.
Organisms: Homo sapiens
Protein: patients with active untreated adult onset Stills disease
Source tissue: serum
Application: medicine (significantly higher levels of enzyme, soluble Fas and soluble Fas ligand are found in sera from patients with active untreated adult onset Stills disease compared to healthy control. Serum levels of enzyme, soluble Fas and soluble Fas ligand fluctuate and are parallel to disease activity)

Calabro, A.; Grappone, C.; Pellegrini, G.; Evangelista, S.; Tramontana, M.; Schuppan, D.; Herbst, H.; Milani, S. Spatial and temporal pattern of expression of interstitial collagenase, stromelysin/transin, gelatinase A, and TIMP-1 during experimental gastric ulcer healing (2004), Digestion, 70, 127-138.
Organisms: Rattus norvegicus
Source tissue: gastric ulcer (induced by acetic acid injection)
Application: medicine (during gastric ulcer healing, enzyme expression as well as matrix metalloproteinase MMP-2 and MMP-13 are induced in stromal cells of the gastric mucosa bordering the ulcer. Enzyme mRNA is confined to the upper layers of the granulation tissue)

Kim, H.J.; Fillmore, H.L.; Reeves, T.M.; Phillips, L.L. Elevation of hippocampal MMP-3 expression and activity during trauma-induced synaptogenesis (2005), Exp. Neurol., 192, 60-72.
Organisms: Rattus norvegicus
Source tissue: hippocampus (elevated expression of hippocampal enzyme mRNA and protein after traumatic brain injury. Enzyme is primarily localized to cell bodies within the deafferented dendritic laminae. Traumatic brain injury alone elevates enzyme protein over the stratum lacunosum moleculare, inner molecular layer and hilus, while traumatic brain injury plus bilateral entorhinal cortical lesion increases enzyme protein within the deafferented stratum lacunosum moleculare and dentate molecular layer)

Lee, M.; Hadi, M.; Hallden, G.; Aponte, G.W. Peptide YY and neuropeptide Y induce villin expression, reduce adhesion, and enhance migration in small intestinal cells through the regulation of CD63, matrix metalloproteinase-3, and Cdc42 activity (2005), J. Biol. Chem., 280, 125-136.
Organisms: Rattus norvegicus
Protein: expression in hBRIe 380i cells. Both peptide YY and neuropeptide Y increase expression of enzyme to a level sufficient to induce cell migration by activating the Rho GTPase Cdc42. Peptide YY and neuropeptide Y modulate synchronously enzyme, CD63 and Cdc42

Gonzalez-Cuevas, J.; Bueno-Topete, M.; Armendariz-Borunda, J. Urokinase plasminogen activator stimulates function of active forms of stromelysin and gelatinases (MMP-2 and MMP-9) in cirrhotic tissue (2006), J. Gastroenterol. Hepatol., 21, 1544-1554.
Organisms: Rattus norvegicus
Source tissue: liver

Park, C.H.; Lee, M.J.; Ahn, J.; Kim, S.; Kim, H.H.; Kim, K.H.; Eun, H.C.; Chung, J.H. Heat shock-induced matrix metalloproteinase (MMP)-1 and MMP-3 are mediated through ERK and JNK activation and via an autocrine interleukin-6 loop (2004), J. Invest. Dermatol., 123, 1012-1019.
Organisms: Homo sapiens
Source tissue: fibroblast (cultured skin fibroblast. Induction of enzyme and matrix metalloproteinase MMP-1 expression by heat shock. Suppression of induction by the inhibition of extracellular signal-regulated kinase and c-Jun N-terminal kinase and by specific inhibition of interleukin IL-6 by monoclonal antibody)

Jacobsen, E.J.; Mitchell, M.A.; Hendges, S.K.; Belonga, K.L.; Skaletzky, L.L.; Stelzer, L.S.; Lindberg, T.J.; Fritzen, E.L.; Schostarez, H.J.; O’Sullivan, T.J.; Maggiora, L.L.; Stuchly, C.W.; Laborde, A.L.; Kubicek, M.F.; Poorman, R.A.; Beck, J.M.; Miller, H.R.; Petzold, G.L.; Scott, P.S.; Truesdell, S.E.; Wallace, T.L.; Wilks, J.W.; Fisher, C.; Goodman, L.V.; Kaytes, P.S.; Ledbetter, S.R.; Powers, E.A. Synthesis of a series of stromelysin-selective thiadiazole urea matrix metalloproteinase inhibitors (1999), J. Med. Chem., 42, 1525-1536.
Organisms: Homo sapiens
Protein: truncated protein lacking C-terminus
Substrates and products: beta-casein + H2O -> ?
Inhibitors (-): (2S)-3-(4-fluorophenyl)-N-methyl-2-(([(5-thioxo-4,5-dihydro-1,3,4-thiadiazol-2-yl)amino]carbonyl)amino)propanamide; (2S)-3-(benzyloxy)-N-methyl-2-(([(5-thioxo-4,5-dihydro-1,3,4-thiadiazol-2-yl)amino]carbonyl)amino)propanamide; (2S)-3-phenyl-2-(([(5-thioxo-4,5-dihydro-1,3,4-thiadiazol-2-yl)amino]carbonyl)amino)propanamide; (2S)-N-methyl-3-(4-nitrophenyl)-2-(([(5-thioxo-4,5-dihydro-1,3,4-thiadiazol-2-yl)amino]carbonyl)amino)propanamide; (2S)-N-methyl-3-(pentafluorophenyl)-2-(([(5-thioxo-4,5-dihydro-1,3,4-thiadiazol-2-yl)amino]carbonyl)amino)propanamide (i.e. PNU-142372); (2S)-N-methyl-3-phenyl-2-(([(5-thioxo-4,5-dihydro-1,3,4-thiadiazol-2-yl)amino]carbonyl)amino)propanamide (i.e. PNU-107859); 1-[(1S)-1-(4-fluorobenzyl)-2-oxo-2-(4-pyridin-2-ylpiperazin-1-yl)ethyl]-3-(5-thioxo-4,5-dihydro-1,3,4-thiadiazol-2-yl)urea; 1-[(1S)-2-oxo-1-(pentafluorobenzyl)-2-(4-pyridin-2-ylpiperazin-1-yl)ethyl]-3-(5-thioxo-4,5-dihydro-1,3,4-thiadiazol-2-yl)urea; alpha-[[[(4,5-dihydro-5-thioxo-1,3,4-thiadiazol-2-yl)amino]-carbonyl]amino]-3-hydroxy-N-methyl-(S)-propanamide; alpha-[[[(4,5-dihydro-5-thioxo-1,3,4-thiadiazol-2-yl)amino]carbonyl]amino]-N,N-dimethyl-(S)-benzenepropanamide; N-(4,5-dihydro-5-thioxo-1,3,4-thiadiazol-2-yl)-N'-(2-phenethyl)urea; N-methyl-2-(([(5-thioxo-4,5-dihydro-1,3,4-thiadiazol-2-yl)amino]carbonyl)amino)acetamide; N-[[(4,5-dihydro-5-thioxo-1,3,4-thiadiazol-2-yl)amino]carbonyl]-L-phenylalanine methyl ester
Ki: 0.000014 mM for 1-[(1S)-2-oxo-1-(pentafluorobenzyl)-2-(4-pyridin-2-ylpiperazin-1-yl)ethyl]-3-(5-thioxo-4,5-dihydro-1,3,4-thiadiazol-2-yl)urea (pH 7.6, 25°C); 0.000018 mM for (2S)-N-methyl-3-(pentafluorophenyl)-2-(([(5-thioxo-4,5-dihydro-1,3,4-thiadiazol-2-yl)amino]carbonyl)amino)propanamide (pH 7.6, 25°C); 0.0001 mM for (2S)-3-(4-fluorophenyl)-N-methyl-2-(([(5-thioxo-4,5-dihydro-1,3,4-thiadiazol-2-yl)amino]carbonyl)amino)propanamide (pH 7.6, 25°C); 0.00027 mM for 1-[(1S)-1-(4-fluorobenzyl)-2-oxo-2-(4-pyridin-2-ylpiperazin-1-yl)ethyl]-3-(5-thioxo-4,5-dihydro-1,3,4-thiadiazol-2-yl)urea (pH 7.6, 25°C); 0.00029 mM for N-[[(4,5-dihydro-5-thioxo-1,3,4-thiadiazol-2-yl)amino]carbonyl]-L-phenylalanine methyl ester (pH 7.6, 25°C); 0.00033 mM for (2S)-N-methyl-3-(4-nitrophenyl)-2-(([(5-thioxo-4,5-dihydro-1,3,4-thiadiazol-2-yl)amino]carbonyl)amino)propanamide (pH 7.6, 25°C); 0.00071 mM for (2S)-N-methyl-3-phenyl-2-(([(5-thioxo-4,5-dihydro-1,3,4-thiadiazol-2-yl)amino]carbonyl)amino)propanamide (pH 7.6, 25°C); 0.002 mM for (2S)-3-(benzyloxy)-N-methyl-2-(([(5-thioxo-4,5-dihydro-1,3,4-thiadiazol-2-yl)amino]carbonyl)amino)propanamide (pH 7.6, 25°C); 0.0023 mM for alpha-[[[(4,5-dihydro-5-thioxo-1,3,4-thiadiazol-2-yl)amino]carbonyl]amino]-N,N-dimethyl-(S)-benzenepropanamide (pH 7.6, 25°C); 0.0033 mM for (2S)-3-phenyl-2-(([(5-thioxo-4,5-dihydro-1,3,4-thiadiazol-2-yl)amino]carbonyl)amino)propanamide (pH 7.6, 25°C); 0.007 mM for N-(4,5-dihydro-5-thioxo-1,3,4-thiadiazol-2-yl)-N'-(2-phenethyl)urea (pH 7.6, 25°C); 0.031 mM for alpha-[[[(4,5-dihydro-5-thioxo-1,3,4-thiadiazol-2-yl)amino]-carbonyl]amino]-3-hydroxy-N-methyl-(S)-propanamide (pH 7.6, 25°C); 0.166 mM for N-methyl-2-(([(5-thioxo-4,5-dihydro-1,3,4-thiadiazol-2-yl)amino]carbonyl)amino)acetamide (pH 7.6, 25°C)

Rizzo, R.C.; Toba, S.; Kuntz, I.D. A molecular basis for the selectivity of thiadiazole urea inhibitors with stromelysin-1 and gelatinase-A from generalized born molecular dynamics simulations (2004), J. Med. Chem., 47, 3065-3074.
Organisms: Homo sapiens
Inhibitors (-): (2S)-3-phenyl-2-(([(5-thioxo-4,5-dihydro-1,3,4-thiadiazol-2-yl)amino]carbonyl)amino)propanamide (computational modeling of enzyme-inhibitor complex); (2S)-N-methyl-3-(pentafluorophenyl)-2-(([(5-thioxo-4,5-dihydro-1,3,4-thiadiazol-2-yl)amino]carbonyl)amino)propanamide (i.e. PNU-142372, computational modeling of enzyme-inhibitor complex); (2S)-N-methyl-3-phenyl-2-(([(5-thioxo-4,5-dihydro-1,3,4-thiadiazol-2-yl)amino]carbonyl)amino)propanamide (i.e. PNU-107859, computational modeling of enzyme-inhibitor complex); alpha-[[[(4,5-dihydro-5-thioxo-1,3,4-thiadiazol-2-yl)amino]-carbonyl]amino]-3-hydroxy-N-methyl-(S)-propanamide (computational modeling of enzyme-inhibitor complex); alpha-[[[(4,5-dihydro-5-thioxo-1,3,4-thiadiazol-2-yl)amino]carbonyl]amino]-N,N-dimethyl-(S)-benzenepropanamide (computational modeling of enzyme-inhibitor complex); N-methyl-2-(([(5-thioxo-4,5-dihydro-1,3,4-thiadiazol-2-yl)amino]carbonyl)amino)acetamide (computational modeling of enzyme-inhibitor complex)

Tas, F.; Duranyildiz, D.; Oguz, H.; Disci, R.; Kurul, S.; Yasasever, V.; Topuz, E. Serum matrix metalloproteinase-3 and tissue inhibitor of metalloproteinase-1 in patients with malignant melanoma (2005), Med. Oncol., 22, 39-44.
Organisms: Homo sapiens
Protein: patients with cutaneous malignant melanoma
Source tissue: serum
Application: medicine (no significant elevation in serum levels of enzyme and tissue inhibitor proteinase TIMP-1 of patients with malignant melanoma compared to control. Enzyme levels are significantly different in sera of males and females)

Gurney, K.J.; Estrada, E.Y.; Rosenberg, G.A. Blood-brain barrier disruption by stromelysin-1 facilitates neutrophil infiltration in neuroinflammation (2006), Neurobiol. Dis., 23, 87-96.
Organisms: Mus musculus
Natural substrates and products: enzyme attacks the basal lamina and tight junction proteins, opening the blood-brain barrier and thereby facilitating neutrophil influx
Variants: Less disruption of blood-brain barrier after intracerebral lipopolysaccharide injection in enzyme knockout animals than in wild-type. Mutant animals show lower level of matrix metalloproteinase MMP-9 but similar levels of activation as wild-type

Uzan, C.; Cortez, A.; Dufournet, C.; Fauvet, R.; Siffroi, J.P.; Darai, E. Eutopic endometrium and peritoneal, ovarian and bowel endometriotic tissues express a different profile of matrix metalloproteinases-2, -3 and -11, and of tissue inhibitor metalloproteinases-1 and -2 (2004), Virchows Arch., 445, 603-609.
Organisms: Homo sapiens
Protein: women with or without endometriosis
Source tissue: endometrium
Application: medicine (enzyme may be involved in the pathogenesis of endometriosis. Endometrial expression of enzyme, matrix metalloproteinases MMP-2 and MMP-11 and tissue inhibitor metalloproteinases TIMP-1 and TIMP-2 are similar in women with endometriosis and in those with peritoneal endometriosis. Expression of enzyme and matrix metalloproteinases MMP-2 and MMP-11 is higher in colorectal endometriosis than in ovarian and peritoneal endometriosis)

Geurts, N.; Martens, E.; Van Aelst, I.; Proost, P.; Opdenakker, G.; Van den Steen, P.E. Beta-hematin interaction with the hemopexin domain of gelatinase B/MMP-9 provokes autocatalytic processing of the propeptide, thereby priming activation by MMP-3 (2008), Biochemistry, 47, 2689-2699.
Organisms: Homo sapiens
Activators (+): beta-hematin (induces differential autocatalysis of the propeptide); hemin (induces differential autocatalysis of the propeptide)
Inhibitors (-): 1,10-phenanthroline; EDTA

Jin, X.; Yagi, M.; Akiyama, N.; Hirosaki, T.; Higashi, S.; Lin, C.Y.; Dickson, R.B.; Kitamura, H.; Miyazaki, K. Matriptase activates stromelysin (MMP-3) and promotes tumor growth and angiogenesis (2006), Cancer Sci., 97, 1327-1334.
Organisms: Mus musculus
Inhibitors (-): 1,10-phenanthroline

Meijer, M.J.; Mieremet-Ooms, M.A.; van der Zon, A.M.; van Duijn, W.; van Hogezand, R.A.; Sier, C.F.; Hommes, D.W.; Lamers, C.B.; Verspaget, H.W. Increased mucosal matrix metalloproteinase-1, -2, -3 and -9 activity in patients with inflammatory bowel disease and the relation with Crohns disease phenotype (2007), Dig. Liver Dis., 39, 733-739.
Organisms: Homo sapiens
Inhibitors (-): 1,10-phenanthroline; batimastat
Specific activity: 18.6 µmol/min/mg
Names used: MMP-3

Fukuda, K.; Fujitsu, Y.; Kumagai, N.; Nishida, T. Inhibition of matrix metalloproteinase-3 synthesis in human conjunctival fibroblasts by interleukin-4 or interleukin-13 (2006), Invest. Ophthalmol. Vis. Sci., 47, 2857-2864.
Organisms: Homo sapiens

Alcaraz, L.A.; Banci, L.; Bertini, I.; Cantini, F.; Donaire, A.; Gonnelli, L. Matrix metalloproteinase-inhibitor interaction: the solution structure of the catalytic domain of human matrix metalloproteinase-3 with different inhibitors (2007), J. Biol. Inorg. Chem., 12, 1197-1206.
Organisms: Homo sapiens
Inhibitors (-): 3-(4'-cyanobiphenyl-4-yloxy)-N-hydroxypropionamide; N-hydroxy-2-[N-(2-hydroxyethyl)biphenyl-4-sulfonamide] hydroxamic acid; N-isobutyl-N-(4-methoxyphenylsulfonyl)glycyl hydroxamic acid
Ki: 0.00018 mM for N-hydroxy-2-[N-(2-hydroxyethyl)biphenyl-4-sulfonamide] hydroxamic acid; 0.00025 mM for 3-(4'-cyanobiphenyl-4-yloxy)-N-hydroxypropionamide; 0.0013 mM for N-isobutyl-N-(4-methoxyphenylsulfonyl)glycyl hydroxamic acid
Specific activity: 0.000498 µmol/min/mg

Sasanelli, R.; Boccarelli, A.; Giordano, D.; Laforgia, M.; Arnesano, F.; Natile, G.; Cardellicchio, C.; Capozzi, M.A.; Coluccia, M. Platinum complexes can inhibit matrix metalloproteinase activity: platinum-diethyl[(methylsulfinyl)methyl]phosphonate complexes as inhibitors of matrix metalloproteinases 2, 3, 9, and 12 (2007), J. Med. Chem., 50, 3434-3441.
Organisms: Homo sapiens
Inhibitors (-): clodronate; dichloro[[(methylsulfinyl-kappaS)methyl]phosphonate-kappaO'']platinum; [dimethylpropanedioato(2-)-kappa2O1,O3][[(methylsulfinyl-kappaS)methyl]phosphonate-kappaO''']platinum
IC50: 0.0044 mM for [dimethylpropanedioato(2-)-kappa2O1,O3][[(methylsulfinyl-kappaS)methyl]phosphonate-kappaO''']platinum; 0.0053 mM for dichloro[[(methylsulfinyl-kappaS)methyl]phosphonate-kappaO'']platinum; 0.3 mM for clodronate

Handley, S.A.; Miller, V.L. General and specific host responses to bacterial infection in Peyers patches: a role for stromelysin-1 (matrix metalloproteinase-3) during Salmonella enterica infection (2007), Mol. Microbiol., 64, 94-110.
Organisms: Mus musculus

Baillat, D.; Leprivier, G.; Regnier, D.; Vintonenko, N.; Begue, A.; Stehelin, D.; Aumercier, M. Stromelysin-1 expression is activated in vivo by Ets-1 through palindromic head-to-head Ets binding sites present in the promoter (2006), Oncogene, 25, 5764-5776.
Organisms: Oryctolagus cuniculus
Source tissue: HIG-82 cell
Names used: matrix metalloproteinase-3; stromelysin-1

Bhuvarahamurthy, V.; Kristiansen, G.O.; Johannsen, M.; Loening, S.A.; Schnorr, D.; Jung, K.; Staack, A. In situ gene expression and localization of metalloproteinases MMP1, MMP2, MMP3, MMP9, and their inhibitors TIMP1 and TIMP2 in human renal cell carcinoma (2006), Oncol. Rep., 15, 1379-1384.
Organisms: Homo sapiens

Chen, C.; Lin, K.; Yu, D.T.; Yang, C.; Huang, F.; Chen, H.; Liang, T.; Liao, H.; Tsai, C.; Wei, J.C.; Chou, C. Serum matrix metalloproteinases and tissue inhibitors of metalloproteinases in ankylosing spondylitis: MMP-3 is a reproducibly sensitive and specific biomarker of disease activity (2006), Rheumatology, 45, 414-420.
Organisms: Homo sapiens

Whitlock, G.A.; Dack. K.N.; Dickinson, R.P.; Lewis M.L A novel series of highly selective inhibitors of MMP-3 (2007), Bioorg. Med. Chem. Lett., 17, 6750-6753.
Organisms: Homo sapiens
Inhibitors (-): 2-([4-[3'-(2-aminoethoxy)-2-methylbiphenyl-4-yl]piperidin-1-yl]sulfonyl)-N-hydroxy-2-methylpropanamide; 2-[(2-biphenyl-4-ylethyl)(methyl)sulfamoyl]-N-hydroxyacetamide; 2-[(3-biphenyl-4-ylazetidin-1-yl)sulfonyl]-N-hydroxyacetamide; 2-[(3-biphenyl-4-ylpropyl)(methyl)sulfamoyl]-N-hydroxyacetamide; 2-[(4-biphenyl-4-yl-3,6-dihydropyridin-1(2H)-yl)sulfonyl]-N-hydroxyacetamide; 2-[(4-biphenyl-4-ylpiperidin-1-yl)sulfonyl]-N-hydroxyacetamide; 2-[(4-[3'-[2-(dimethylamino)ethoxy]-2-methylbiphenyl-4-yl]piperidin-1-yl)sulfonyl]-N-hydroxy-2-methylpropanamide; 2-[(biphenyl-4-ylmethyl)(methyl)sulfamoyl]-N-hydroxyacetamide; 2-[[3-(biphenyl-4-yloxy)azetidin-1-yl]sulfonyl]-N-hydroxyacetamide; 2-[[4-(2,3'-dimethylbiphenyl-4-yl)-3,6-dihydropyridin-1(2H)-yl]sulfonyl]-N-hydroxyacetamide; 2-[[4-(2-chlorobiphenyl-4-yl)-3,6-dihydropyridin-1(2H)-yl]sulfonyl]-N-hydroxyacetamide; 2-[[4-(2-ethylbiphenyl-4-yl)-3,6-dihydropyridin-1(2H)-yl]sulfonyl]-N-hydroxyacetamide; 2-[[4-(2-fluorobiphenyl-4-yl)-3,6-dihydropyridin-1(2H)-yl]sulfonyl]-N-hydroxyacetamide; 2-[[4-(3'-ethoxy-2-methylbiphenyl-4-yl)-3,6-dihydropyridin-1(2H)-yl]sulfonyl]-N-hydroxyacetamide; 2-[[4-(3'-ethoxy-2-methylbiphenyl-4-yl)piperidin-1-yl]sulfonyl]-N-hydroxy-2-methylpropanamide; 2-[[4-(3'-ethyl-2-methylbiphenyl-4-yl)-3,6-dihydropyridin-1(2H)-yl]sulfonyl]-N-hydroxyacetamide; N-hydroxy-2-([4-[2-(trifluoromethyl)biphenyl-4-yl]-3,6-dihydropyridin-1(2H)-yl]sulfonyl)acetamide; N-hydroxy-2-([4-[2-methyl-3'-(trifluoromethoxy)biphenyl-4-yl]-3,6-dihydropyridin-1(2H)-yl]sulfonyl)acetamide; N-hydroxy-2-([4-[3'-(2-hydroxyethoxy)-2-methylbiphenyl-4-yl]piperidin-1-yl]sulfonyl)-2-methylpropanamide; N-hydroxy-2-([4-[3'-(2-methoxyethoxy)-2-methylbiphenyl-4-yl]piperidin-1-yl]sulfonyl)-2-methylpropanamide; N-hydroxy-2-([4-[3'-(methoxymethyl)-2-methylbiphenyl-4-yl]-3,6-dihydropyridin-1(2H)-yl]sulfonyl)acetamide; N-hydroxy-2-methyl-2-[(4-[2-methyl-3'-[2-(methylamino)ethoxy]biphenyl-4-yl]piperidin-1-yl)sulfonyl]propanamide; N-hydroxy-2-[(4-[4-[6-(2-hydroxyethoxy)pyridin-2-yl]-3-methylphenyl]piperidin-1-yl)sulfonyl]-2-methylpropanamide; N-hydroxy-2-[[4-(2-methylbiphenyl-4-yl)-3,6-dihydropyridin-1(2H)-yl]sulfonyl]acetamide; N-hydroxy-2-[[4-(3'-methoxy-2-methylbiphenyl-4-yl)-3,6-dihydropyridin-1(2H)-yl]sulfonyl]acetamide; N-hydroxy-2-[[4-(4-phenoxyphenyl)piperidin-1-yl]sulfonyl]acetamide; UK-370106
IC50: 0.0000003 mM for N-hydroxy-2-methyl-2-[(4-[2-methyl-3'-[2-(methylamino)ethoxy]biphenyl-4-yl]piperidin-1-yl)sulfonyl]propanamide; 0.0000004 mM for 2-([4-[3'-(2-aminoethoxy)-2-methylbiphenyl-4-yl]piperidin-1-yl]sulfonyl)-N-hydroxy-2-methylpropanamide; 0.000001 mM for 2-[(4-[3'-[2-(dimethylamino)ethoxy]-2-methylbiphenyl-4-yl]piperidin-1-yl)sulfonyl]-N-hydroxy-2-methylpropanamide; 0.000001 mM for N-hydroxy-2-([4-[3'-(2-hydroxyethoxy)-2-methylbiphenyl-4-yl]piperidin-1-yl]sulfonyl)-2-methylpropanamide; 0.000001 mM for N-hydroxy-2-[(4-[4-[6-(2-hydroxyethoxy)pyridin-2-yl]-3-methylphenyl]piperidin-1-yl)sulfonyl]-2-methylpropanamide; 0.000002 mM for 2-[[4-(3'-ethoxy-2-methylbiphenyl-4-yl)piperidin-1-yl]sulfonyl]-N-hydroxy-2-methylpropanamide; 0.000003 mM for 2-[[4-(2-fluorobiphenyl-4-yl)-3,6-dihydropyridin-1(2H)-yl]sulfonyl]-N-hydroxyacetamide; 0.000003 mM for N-hydroxy-2-([4-[3'-(2-methoxyethoxy)-2-methylbiphenyl-4-yl]piperidin-1-yl]sulfonyl)-2-methylpropanamide; 0.000003 mM for N-hydroxy-2-([4-[3'-(methoxymethyl)-2-methylbiphenyl-4-yl]-3,6-dihydropyridin-1(2H)-yl]sulfonyl)acetamide; 0.000004 mM for 2-[[4-(2,3'-dimethylbiphenyl-4-yl)-3,6-dihydropyridin-1(2H)-yl]sulfonyl]-N-hydroxyacetamide; 0.000004 mM for 2-[[4-(3'-ethoxy-2-methylbiphenyl-4-yl)-3,6-dihydropyridin-1(2H)-yl]sulfonyl]-N-hydroxyacetamide; 0.000005 mM for N-hydroxy-2-[[4-(3'-methoxy-2-methylbiphenyl-4-yl)-3,6-dihydropyridin-1(2H)-yl]sulfonyl]acetamide; 0.000006 mM for 2-[(4-biphenyl-4-yl-3,6-dihydropyridin-1(2H)-yl)sulfonyl]-N-hydroxyacetamide; 0.000016 mM for N-hydroxy-2-[[4-(2-methylbiphenyl-4-yl)-3,6-dihydropyridin-1(2H)-yl]sulfonyl]acetamide; 0.000023 mM for UK-370106; 0.000026 mM for 2-[(4-biphenyl-4-ylpiperidin-1-yl)sulfonyl]-N-hydroxyacetamide; 0.000031 mM for 2-[[4-(3'-ethyl-2-methylbiphenyl-4-yl)-3,6-dihydropyridin-1(2H)-yl]sulfonyl]-N-hydroxyacetamide; 0.000051 mM for N-hydroxy-2-([4-[2-methyl-3'-(trifluoromethoxy)biphenyl-4-yl]-3,6-dihydropyridin-1(2H)-yl]sulfonyl)acetamide; 0.000055 mM for 2-[[4-(2-chlorobiphenyl-4-yl)-3,6-dihydropyridin-1(2H)-yl]sulfonyl]-N-hydroxyacetamide; 0.000084 mM for 2-[[3-(biphenyl-4-yloxy)azetidin-1-yl]sulfonyl]-N-hydroxyacetamide; 0.000161 mM for 2-[(3-biphenyl-4-ylazetidin-1-yl)sulfonyl]-N-hydroxyacetamide; 0.000164 mM for 2-[(2-biphenyl-4-ylethyl)(methyl)sulfamoyl]-N-hydroxyacetamide; 0.000174 mM for 2-[(3-biphenyl-4-ylpropyl)(methyl)sulfamoyl]-N-hydroxyacetamide; 0.000205 mM for N-hydroxy-2-[[4-(4-phenoxyphenyl)piperidin-1-yl]sulfonyl]acetamide; 0.000378 mM for 2-[(biphenyl-4-ylmethyl)(methyl)sulfamoyl]-N-hydroxyacetamide; 0.000402 mM for 2-[[4-(2-ethylbiphenyl-4-yl)-3,6-dihydropyridin-1(2H)-yl]sulfonyl]-N-hydroxyacetamide; 0.00096 mM for N-hydroxy-2-([4-[2-(trifluoromethyl)biphenyl-4-yl]-3,6-dihydropyridin-1(2H)-yl]sulfonyl)acetamide
Application: medicine (topical treatment of chronic dermal ulcers)
Names used: MMP-3

Irace, C.; Cortese, C.; Migale, M.; Liberatoscioli, L.; Mannucci, L.; Federici, G.; Gnasso, A. Stromelysin gene promoter polymorphism and common carotid geometry in diabetic subjects (2008), Int. Angiol., 27, 413-418.
Organisms: Homo sapiens
Natural substrates and products: stromelysin (MMP3), through its action on collagen and other matrix metalloproteinases, influences arterial wall remodeling
Application: medicine (the 5A/6A polymorphism of the MMP3 gene influences arterial remodeling of the common carotid artery in healthy subjects, but not in patients with diabetes mellitus. Therefore, the significance of the 5A/6A polymorphism as a marker of risk in this high cardiovascular risk population seems to be somehow blunted)
Names used: MMP3; stromelysin-1

Juncker-Jensen, A.; Romer, J.; Pennington, C.J.; Lund, L.R.; Almholt, K. Spontaneous metastasis in matrix metalloproteinase 3-deficient mice (2009), Mol. Carcinog., 48, 618-625.
Organisms: Mus musculus
Protein: cohort of 63 PyMT transgenic mice, either deficient for MMP-3 or wild-type controls
Natural substrates and products: genetic ablation of MMP-3 does not significantly affect tumor growth and metastasis in the MMTV-PyMT model